A pathway in Homo sapiens.

Interactions:
- (CD80, CD86) binds CD28
- (CD80, CD86) binds CTLA4
- Tumor-associated antigen binds TRA:TRB complex
- TRA:TRB complex is converted to [TCR signaling]
- (Ipilimumab, Tremelimumab) inhibits CTLA4 (PMID 29339377)
- (CD28, PIK3CA, PIK3R1, PIK3R2, PIK3CB, PIK3CD, PIK3R3) is converted to TRA:TRB complex
- (CD28, PIK3CA, PIK3R1, PIK3R2, PIK3CB, PIK3CD, PIK3R3) leads to [Akt signaling]
- (CD28, PIK3CA, PIK3R1, PIK3R2, PIK3CB, PIK3CD, PIK3R3) leads to IL-2 expression immune response
- PPP2CA inhibits [Akt signaling] (PMID 19426232, 21904389)
- PTPN11 inhibits CD28 (PMID 19426232, 21904389)

Also drawn, without a connecting line: PTPN6

Genes and proteins (16): PPP2CA, PTPN6, CD80, CD86, HLA-DRB1, CTLA4, TRA, TRB, CD28, PTPN11, PIK3CA, PIK3R1, PIK3R2, PIK3CB, PIK3CD, PIK3R3

Metabolites: Ipilimumab (Wikidata Q2459042), Tremelimumab (Wikidata Q7838098)

This is the pathway: Cancer immunotherapy by CTLA4 blockade
Organism: Homo sapiens. WikiPathways WP4582.
Classified as: adaptive immune response pathway; professional antigen presenting cell; immune response pathway; cancer; T cell; cancer pathway

Immune checkpoints are hardwired into the immune system and are crucial for maintaining self-tolerance. Tumors can use these checkpoints to protect themselves from immune system attacks. 
CTLA-4 is expressed on T cells and is a negative regulator of T cell activation. CTLA4 counteracts the activity of the T cell co-stimulatory receptor, CD28, which amplifies TCR signaling once antigen is bound. CTLA-4 and CD28 share the same ligands, CD80 and CD86, although CTLA-4 has a higher affinity. This is represented in the pathway with a blue inhibitory interaction.  One strategy for cancer immunotherapy is to block CTLA-4, thereby removing the negative regulation on T-cell activation. The first checkpoint antibody approved by the FDA was ipilimumab, approved in 2011 for treatment of melanoma. 

The 2018 Nobel prize in Physiology or Medicine was awarded to jointly to James Allison and Tasuku Honjo for their discovery of cancer therapy by inhibition of negative immune regulation.

Partially based on Thermo Fisher CTLA4 Signaling Pathway and Wikipedia.

Linked pathways: TCR signaling; Akt signaling
Diagram labels: Legend; Antigen presenting cell; T cell
References:
- Teft WA et al. (2006) A molecular perspective of CTLA-4 function. Annu Rev Immunol. PMID 16551244
- Trinca C et al. (1975) The drug surveillance program at the Arizona Medical Center. Ariz Med. PMID 1191089
- Podojil JR et al. (2009) Molecular mechanisms of T-cell receptor and costimulatory molecule ligation/blockade in autoimmune disease therapy. Immunol Rev. PMID 19426232
- Ariyan CE et al. (2018) Robust Antitumor Responses Result from Local Chemotherapy and CTLA-4 Blockade. Cancer Immunol Res. PMID 29339377
- Walker LS et al. (2011) The emerging role of CTLA4 as a cell-extrinsic regulator of T cell responses. Nat Rev Immunol. PMID 22116087
- Leach DR et al. (1996) Enhancement of antitumor immunity by CTLA-4 blockade. Science. PMID 8596936
- Dustin ML et al. (2011) New insights into the T cell synapse from single molecule techniques. Nat Rev Immunol. PMID 21904389
- Sadreddini S et al. (2019) Immune checkpoint blockade opens a new way to cancer immunotherapy. J Cell Physiol. PMID 30511409